Reaction: (6R)-5,10-methylene-5,6,7,8-tetrahydrofolate (MNXM1102150) + NADP(+) (MNXM5) = (6R)-5,10-methenyltetrahydrofolate (MNXM511) + NADPH (MNXM738702)
Mass and charge balanced.
Compounds:
- (6R)-5,10-methylene-5,6,7,8-tetrahydrofolate (MNXM1102150; chebi:15636), C20H21N7O6, charge -2, SMILES NC1=NC2=C(C(=O)N1)N1CN(C3=CC=C(C(=O)N[C@@H](CCC(=O)[O-])C(=O)[O-])C=C3)C[C@H]1CN2
- NADP(+) (MNXM5; chebi:58349), C21H25N7O17P3, charge -3, SMILES NC(=O)C1=CC=C[N+]([C@@H]2O[C@H](COP(=O)([O-])OP(=O)([O-])OC[C@H]3O[C@@H](N4C=NC5=C4N=CN=C5N)[C@H](OP(=O)([O-])[O-])[C@@H]3O)[C@@H](O)[C@H]2O)=C1
- (6R)-5,10-methenyltetrahydrofolate (MNXM511; chebi:57455), C20H20N7O6, charge -1, SMILES NC1=NC2=C(C(=O)N1)[N+]1=CN(C3=CC=C(C(=O)N[C@@H](CCC(=O)[O-])C(=O)[O-])C=C3)C[C@H]1CN2
- NADPH (MNXM738702; chebi:57783), C21H26N7O17P3, charge -4, SMILES NC(=O)C1=CN([C@@H]2O[C@H](COP(=O)([O-])OP(=O)([O-])OC[C@H]3O[C@@H](N4C=NC5=C4N=CN=C5N)[C@H](OP(=O)([O-])[O-])[C@@H]3O)[C@@H](O)[C@H]2O)C=CC1

The same reaction in each source database:
- BiGG: 5,10-Methenyltetrahydrofolate + Nicotinamide adenine dinucleotide phosphate - reduced = 5,10-Methylenetetrahydrofolate + Nicotinamide adenine dinucleotide phosphate
- BiGG: H+ + 5,10-Methenyltetrahydrofolate + Nicotinamide adenine dinucleotide phosphate - reduced = 5,10-Methylenetetrahydrofolate + Nicotinamide adenine dinucleotide phosphate
- KEGG: 5,10-Methylenetetrahydrofolate + NADP+ <=> 5,10-Methenyltetrahydrofolate + NADPH
- Rhea: (6R)-5,10-methylene-5,6,7,8-tetrahydrofolate + NADP(+) = (6R)-5,10-methenyltetrahydrofolate + NADPH
- SABIO-RK: NADP+ + 5,10-Methylenetetrahydrofolate = H+ + NADPH + 5,10-Methenyltetrahydrofolate
- ModelSEED: NADP + 5-10-Methylenetetrahydrofolate = NADPH + 5-10-Methenyltetrahydrofolate
- ModelSEED: NADPH + 5-10-Methenyltetrahydrofolate = NADP + 5-10-Methylenetetrahydrofolate
- VMH: Nicotinamide adenine dinucleotide phosphate + 5,10-Methylenetetrahydrofolate => Nicotinamide adenine dinucleotide phosphate - reduced + 5,10-Methenyltetrahydrofolate

Names: Methylenetetrahydrofolate dehydrogenase (NADP); Methylenetetrahydrofolate dehydrogenase NADP mitochondrial; MTHFDm; 5,10-methylenetetrahydrofolate:NADP+ oxidoreductase; 5,10-methylenetetrahydrofolate dehydrogenase; 5,10-methylenetetrahydrofolate:NADP oxidoreductase; Methylenetetrahydrofolate dehydrogenase; Methylenetetrahydrofolate dehydrogenase (NADP+); N5,N10-methylenetetrahydrofolate dehydrogenase; R01220; methylenetetrahydrofolate dehydrogenase; methylenetetrahydrofolate dehydrogenase (NADP(+)) / methenyltetrahydrofolate cyclohydrolase; methylenetetrahydrofolate dehydrogenase (NADP); methylenetetrahydrofolate dehydrogenase (NADP+); methylenetetrahydrofolate dehydrogenase (nadp+); methylenetetrahydrofolatedehydrogenase-NADP; MIS1_1; rxn456_p; methylenetetrahydrofolate dehydrogenase (NAD(+)); methylenetetrahydrofolate dehydrogenase (NADP(+))
EC numbers: 1.5.1.15 (methylenetetrahydrofolate dehydrogenase (NAD(+))); 1.5.1.5 (methylenetetrahydrofolate dehydrogenase (NADP(+)))
Source identifiers: BiGG MTHFD, BiGG MTHFD_1, BiGG MTHFDm, BiGG MTHFDm_1, KEGG R01220, Rhea 22812, SABIO-RK 73, ModelSEED rxn00907, ModelSEED rxn30158, ModelSEED rxn32777, VMH MTHFD, VMH MTHFDm
MetaNetX MNXR188456
